Target: ACVR1C
Organism: Homo sapiens
Identifier: Q8NER5
Protein name: Activin receptor type-1C

Regulation collected from pathway and interaction resources:
1. ACVR2B (Activin receptor type-2B) activates ACVR1C [SignaLink3; PMID 16446785, 23331499]
2. NODAL (Nodal homolog) activates ACVR1C [CellCall, CellTalkDB, EMBRACE, Fantom5, HPMR, KEGG, Ramilowski2015, SIGNOR, STRING, Wang, connectomeDB2020, iTALK; PMID 12606401, 15531507]
3. CRIPTO (Protein Cripto) acts on ACVR1C [CellTalkDB, Cellinker, EMBRACE, Fantom5, HPRD, Ramilowski2015, STRING, iTALK; PMID 11485994]
4. GDF11 (Growth/differentiation factor 11) acts on ACVR1C [Cellinker; PMID 16845371]
5. INHBA (Inhibin beta A chain) activates ACVR1C [CellCall, Guide2Pharma, KEGG, connectomeDB2020; PMID 15196700]
6. INHBB (Inhibin beta B chain) activates ACVR1C [CellCall, CellTalkDB, EMBRACE, Fantom5, Guide2Pharma, HPRD, Ramilowski2015, connectomeDB2020, iTALK; PMID 15196700]
7. Signalling regulators without a cited paper, each activates ACVR1C: FRZB, FSTL1, SFRP1 [KEGG]; GDF1, GDF10, GDF3, GDF7, GDF9, INHA [Guide2Pharma]
8. Signalling regulators without a cited paper, each inhibits ACVR1C: SMAD3 [Wang]
9. CTCF (Transcriptional repressor CTCF) induces transcription of ACVR1C [DoRothEA-A, ORegAnno, PAZAR, DoRothEA confidence A; PMID 22951020]
10. FOXP3 (Forkhead box protein P3) regulates transcription of ACVR1C [HTRIdb; PMID 20554955]
11. hsa-miR-368;hsa-miR-376c targets the mRNA of ACVR1C [miRTarBase; PMID 21224400, 23424236]
12. hsa-miR-548c-3p targets the mRNA of ACVR1C [miRTarBase; PMID 33114016]

Intercellular roles and location: cell surface, extracellular, plasma membrane, plasma membrane transmembrane, receptor, transmembrane, transmembrane predicted
SignaLink pathways: TGF